HTH-type transcriptional regulator treR (treR, b4241, UniProt P36673); also called Trehalose operon repressor

Organism: Escherichia coli K-12 MG1655
Location: Cytoplasmic
General function: Involved in DNA binding
Specific function: Repressor of the treBC operon. Binds trehalose 6- phosphate as an inducer

Gene Ontology:
Component: cell part; intracellular
Function: binding; DNA binding; nucleic acid binding; sequence-specific DNA binding transcription factor activity; specific transcriptional repressor activity; transcription regulator activity; transcription repressor activity
Process: biological regulation; carbohydrate metabolic process; disaccharide metabolic process; metabolic process; negative regulation of gene expression; negative regulation of transcription; oligosaccharide metabolic process; primary metabolic process; regulation of biological process; regulation of gene expression; regulation of macromolecule metabolic process; regulation of metabolic process; regulation of transcription; regulation of transcription, DNA-dependent; trehalose metabolic process

References:
PMID 9278503, PMID 7610040, PMID 9865945, PMID 16738553, PMID 9148912, PMID 7608078